microRNA 196
KEGG ortholog K17030
Symbol: MIR196

## Functional classification
  KEGG Orthology (KO) > Brite Hierarchies > RNA family > Non-coding RNAs
  Non-coding RNAs > Small non-coding RNA > Micro RNA

## Genes in model organisms
  Homo sapiens (human): MIR196A1, MIR196A2, MIR196B
  Mus musculus (house mouse): Mir196a-1, Mir196a-2
  Rattus norvegicus (rat): Mir196a2
  Danio rerio (zebrafish): mir196a-1, mir196a-2

## References
  Chen C et al. MicroRNA-196: critical roles and clinical applications in development and cancer. J Cell Mol Med 15:14-23 (2011) PMID:21091634
